Curated chemical-gene interactions, Comparative Toxicogenomics Database (part 5 of 21)
Organism: Rattus norvegicus

- Sodium Selenite inhibits the reaction [[lead chloride co-treated with the compound co-treated with Mercuric Chloride co-treated with sodium arsenite] results in decreased activity of CAT protein] (PMID 36646412)
- Telmisartan inhibits the reaction [the compound results in decreased activity of CAT protein] (PMID 23750309)
- [tetrabromobisphenol A co-treated with the compound] results in increased activity of CAT protein (PMID 29702088)
- [Vitamin E co-treated with coenzyme Q10] inhibits the reaction [the compound results in decreased activity of CAT protein] (PMID 19958828)
- Vitamin E inhibits the reaction [the compound results in decreased activity of CAT protein] (PMID 19958828)
- wogonin inhibits the reaction [[the compound results in increased abundance of Cadmium] which results in decreased activity of CAT protein] (PMID 32781062)
- [zinc chloride co-treated with Sodium Selenite] inhibits the reaction [[lead chloride co-treated with the compound co-treated with Mercuric Chloride co-treated with sodium arsenite] results in decreased activity of CAT protein] (PMID 36646412)
- zinc chloride inhibits the reaction [the compound results in decreased activity of CAT protein] (PMID 23726800)
- [the compound results in increased abundance of Cadmium] which results in increased expression of CBFA2T2 mRNA (PMID 39012411)
- [the compound results in increased abundance of Cadmium] which results in increased expression of CCDC40 mRNA (PMID 39012411)
- [the compound results in increased abundance of Cadmium] which results in decreased expression of CCDC80 mRNA (PMID 39012411)
- [the compound results in increased abundance of Cadmium] which results in increased expression of CCDC81 mRNA (PMID 39012411)
- [the compound results in increased abundance of Cadmium] which results in increased expression of CCL11 mRNA (PMID 39012411)
- [the compound results in increased abundance of Cadmium] which results in increased expression of CCL12 mRNA (PMID 39012411)
- [the compound results in increased abundance of Cadmium] which results in increased expression of CCL6 mRNA (PMID 39012411)
- [the compound results in increased abundance of Cadmium] which results in decreased expression of CCNB2 mRNA (PMID 39012411)
- [the compound co-treated with diallyl disulfide] results in decreased expression of CCNC mRNA (PMID 31077537)
- the compound promotes the reaction [TCF4 protein binds to CCND1 promoter] (PMID 20459685)
- Fulvestrant inhibits the reaction [the compound results in increased expression of CCND1 mRNA] (PMID 24236210)
- Fulvestrant inhibits the reaction [the compound results in increased expression of CCND3 mRNA] (PMID 24236210)
- [the compound results in increased abundance of Cadmium] which results in increased expression of CCP110 mRNA (PMID 39012411)
- [the compound results in increased abundance of Cadmium] which results in increased expression of CCT7 mRNA (PMID 39012411)
- [the compound results in increased abundance of Cadmium] which results in decreased expression of CD151 mRNA (PMID 39012411)
- [the compound results in increased abundance of Cadmium] which results in decreased expression of CD276 mRNA (PMID 39012411)
- [the compound results in increased abundance of Cadmium] which results in decreased expression of CD6 mRNA (PMID 39012411)
- [the compound results in increased abundance of Cadmium] which results in decreased expression of CDC14A mRNA (PMID 39012411)
- [the compound results in increased abundance of Cadmium] which results in decreased expression of CDC42EP1 mRNA (PMID 39012411)
- [the compound results in increased abundance of Cadmium] which results in decreased expression of CDC42SE1 mRNA (PMID 39012411)
- the compound inhibits the reaction [CTNNB1 protein binds to CDH1 protein binds to CTNNA1 protein] (PMID 20459685)
- the compound results in decreased expression of and affects the localization of CDH1 protein (PMID 19615436)
- CDH1 inhibits the reaction [the compound affects the localization of CTNNB1 protein] (PMID 20459685)
- CDH1 results in decreased susceptibility to the compound (PMID 20459685)
- GCLC inhibits the reaction [[sodium arsenite co-treated with the compound co-treated with lead acetate] results in decreased expression of CDH1 mRNA] (PMID 39722890)
- GCLC inhibits the reaction [[sodium arsenite co-treated with the compound co-treated with lead acetate] results in decreased expression of CDH1 protein] (PMID 39722890)
- N(6),N(6)-dimethyladenine promotes the reaction [the compound results in decreased expression of CDH1 protein] (PMID 15618353)
- Qing Ye Dan inhibits the reaction [the compound results in decreased expression of CDH1 protein] (PMID 28992620)
- [sodium arsenite co-treated with the compound co-treated with lead acetate] results in decreased expression of CDH1 protein (PMID 39722890)
- [sodium arsenite co-treated with the compound co-treated with lead acetate] results in increased expression of CDH1 protein (PMID 39722890)
- [the compound results in increased abundance of Cadmium] which results in increased expression of CDH13 mRNA (PMID 39012411)
- 1,2-bis(2-aminophenoxy)ethane N,N,N',N'-tetraacetic acid acetoxymethyl ester inhibits the reaction [the compound results in increased cleavage of CDH2 protein] (PMID 23876460)
- 2-(2-chloro-4-iodophenylamino)-N-cyclopropylmethoxy-3,4-difluorobenzamide inhibits the reaction [the compound results in increased cleavage of CDH2 protein] (PMID 23876460)
- Acetylcysteine inhibits the reaction [the compound results in increased cleavage of CDH2 protein] (PMID 23876460)
- the compound results in decreased expression of and affects the localization of CDH2 protein (PMID 36928142)
- doramapimod inhibits the reaction [the compound results in decreased expression of CDH2 protein] (PMID 36928142)
- GCLC inhibits the reaction [[sodium arsenite co-treated with the compound co-treated with lead acetate] results in increased expression of CDH2 protein] (PMID 39722890)
- N(6),N(6)-dimethyladenine promotes the reaction [the compound results in decreased expression of CDH2 protein] (PMID 15618353)
- NCSTN protein affects the reaction [the compound results in increased cleavage of CDH2 protein] (PMID 23876460)
- N-(N-(3,5-difluorophenacetyl)alanyl)phenylglycine tert-butyl ester inhibits the reaction [the compound results in increased cleavage of CDH2 protein] (PMID 23876460)
- U 0126 inhibits the reaction [the compound results in increased cleavage of CDH2 protein] (PMID 23876460)
- [the compound results in increased abundance of Cadmium] which results in increased expression of CDH22 mRNA (PMID 39012411)
- [the compound co-treated with diallyl disulfide] results in decreased expression of CDHR1 mRNA (PMID 31077537)
- [the compound results in increased abundance of Cadmium] which results in increased expression of CDHR1 mRNA (PMID 39012411)
- [the compound results in increased abundance of Cadmium] which results in increased expression of CDHR2 mRNA (PMID 39012411)
- [the compound results in increased abundance of Cadmium] which results in increased expression of CDHR5 mRNA (PMID 39012411)
- 2-(2-amino-3-methoxyphenyl)-4H-1-benzopyran-4-one inhibits the reaction [[sodium arsenite co-treated with lead acetate co-treated with the compound] results in increased phosphorylation of CDK5 protein] (PMID 24481447)
- pyrazolanthrone inhibits the reaction [[sodium arsenite co-treated with lead acetate co-treated with the compound] results in increased phosphorylation of CDK5 protein] (PMID 24481447)
- [sodium arsenite co-treated with lead acetate co-treated with the compound] promotes the reaction [CDK5 protein results in increased phosphorylation of PPARG protein] (PMID 24481447)
- [sodium arsenite co-treated with lead acetate co-treated with the compound] results in increased phosphorylation of and results in increased activity of CDK5 protein (PMID 24481447)
- [the compound co-treated with diallyl disulfide] results in decreased expression of CDKAL1 mRNA (PMID 31077537)
- Acetylcysteine inhibits the reaction [the compound results in increased expression of CDKN1A protein] (PMID 36493885)
- Resveratrol inhibits the reaction [the compound results in increased expression of CDKN1A protein] (PMID 36493885)
- SIRT1 protein inhibits the reaction [the compound results in increased expression of CDKN1A protein] (PMID 37451666)
- SIRT1 protein inhibits the reaction [the compound results in increased expression of CDKN2A protein] (PMID 37451666)
- [the compound co-treated with diallyl disulfide] results in decreased expression of CDKN2B mRNA (PMID 31077537)
- [the compound results in increased abundance of Cadmium] which results in decreased expression of CDYL2 mRNA (PMID 39012411)
- [the compound results in increased abundance of Cadmium] which results in decreased expression of CELF2 mRNA (PMID 39012411)
- [the compound results in increased abundance of Cadmium] which results in decreased expression of CENPF mRNA (PMID 39012411)
- [the compound results in increased abundance of Cadmium] which results in decreased expression of CEP295 mRNA (PMID 39012411)
- [the compound results in increased abundance of Cadmium] which results in decreased expression of CERK mRNA (PMID 39012411)
- [the compound results in increased abundance of Cadmium] which results in increased expression of CES1E mRNA (PMID 39012411)
- [the compound results in increased abundance of Cadmium] which results in decreased expression of CFAP52 mRNA (PMID 39012411)
- [the compound results in increased abundance of Cadmium] which results in increased expression of CFD mRNA (PMID 39012411)
- [the compound results in increased abundance of Cadmium] affects the reaction [CORO1A protein affects the expression of and affects the phosphorylation of CFL1 protein] (PMID 35121256)
- [the compound results in increased abundance of Cadmium] which results in increased expression of and results in decreased phosphorylation of CFL1 protein (PMID 35121256)
- [the compound results in increased abundance of Cadmium] which results in increased expression of CFLAR mRNA (PMID 39012411)
- [the compound results in increased abundance of Cadmium] which results in decreased expression of CFTR mRNA (PMID 39012411)
- [the compound results in increased abundance of Cadmium] which results in decreased expression of CGGBP1 mRNA (PMID 39012411)
- Quercetin inhibits the reaction [the compound results in decreased expression of CHAT mRNA] (PMID 27389774)
- Quercetin inhibits the reaction [the compound results in decreased expression of CHAT protein] (PMID 27389774)
- GCLC inhibits the reaction [[sodium arsenite co-treated with the compound co-treated with lead acetate] results in increased expression of CHD2 mRNA] (PMID 39722890)
- [the compound results in increased abundance of Cadmium] which results in decreased expression of CHN1 mRNA (PMID 39012411)
- [the compound results in increased abundance of Cadmium] which results in increased expression of CHORDC1 mRNA (PMID 39012411)
- Quercetin inhibits the reaction [the compound results in decreased expression of CHRM1 mRNA] (PMID 27389774)
- Quercetin inhibits the reaction [the compound results in decreased expression of CHRM2 mRNA] (PMID 27389774)
- Quercetin inhibits the reaction [the compound results in decreased expression of CHRM3 mRNA] (PMID 27389774)
- Quercetin inhibits the reaction [the compound results in decreased expression of CHRM4 mRNA] (PMID 27389774)
- Quercetin inhibits the reaction [the compound results in decreased expression of CHRM5 mRNA] (PMID 27389774)
- [the compound results in increased abundance of Cadmium] which results in increased expression of CHRNE mRNA (PMID 39012411)
- [the compound results in increased abundance of Cadmium] which results in decreased expression of CIPC mRNA (PMID 39012411)
- [the compound results in increased abundance of Cadmium] which results in decreased expression of CIT mRNA (PMID 39012411)
- [the compound results in increased abundance of Cadmium] which results in increased expression of CITED1 mRNA (PMID 39012411)
- [the compound results in increased abundance of Cadmium] which results in decreased expression of CITED2 mRNA (PMID 39012411)
- the compound results in decreased expression of and affects the localization of CLDN11 protein (PMID 36928142)
- [the compound results in increased abundance of Cadmium] which results in increased expression of CLDN14 mRNA (PMID 39012411)
- [the compound results in increased abundance of Cadmium] which results in decreased expression of CLIP2 mRNA (PMID 39012411)
- [the compound results in increased abundance of Cadmium] which results in increased expression of CLMN mRNA (PMID 39012411)
- [the compound results in increased abundance of Cadmium] which results in increased expression of CLN6 mRNA (PMID 39012411)
- Melatonin inhibits the reaction [the compound affects the expression of CLOCK] (PMID 23085516)
- [the compound results in increased abundance of Cadmium] which results in decreased expression of CLSPN mRNA (PMID 39012411)
- tetramethylpyrazine inhibits the reaction [the compound results in increased expression of CLU protein] (PMID 24200859)
- [the compound results in increased abundance of Cadmium] which results in decreased expression of CMTM3 mRNA (PMID 39012411)
- [the compound results in increased abundance of Cadmium] which results in decreased expression of CNOT6 mRNA (PMID 39012411)
- [the compound results in increased abundance of Cadmium] which results in decreased expression of CNOT7 mRNA (PMID 39012411)
- [sodium arsenite co-treated with lead acetate co-treated with the compound] results in decreased expression of CNP protein (PMID 23680456)
- [the compound results in increased abundance of Cadmium] which results in decreased expression of CNTN4 mRNA (PMID 39012411)
- [the compound results in increased abundance of Cadmium] which results in decreased expression of CNTN5 mRNA (PMID 39012411)
- [the compound results in increased abundance of Cadmium] which results in increased expression of COL11A2 mRNA (PMID 39012411)
- Acetylcysteine inhibits the reaction [the compound results in increased expression of COL1A1 mRNA] (PMID 36493885)
- [the compound results in increased abundance of Cadmium] which results in decreased expression of COL1A2 mRNA (PMID 30933759)
- the compound affects the reaction [COL2A1 protein results in increased expression of IL6 protein] (PMID 26070417)
- the compound affects the reaction [COL2A1 protein results in increased expression of PTGS2 protein] (PMID 26070417)
- the compound affects the reaction [COL2A1 protein results in increased expression of RELA protein] (PMID 26070417)
- the compound affects the reaction [COL2A1 protein results in increased expression of TNF protein] (PMID 26070417)
- the compound affects the reaction [COL2A1 protein results in increased secretion of ELANE protein] (PMID 26070417)
- [the compound results in increased abundance of Cadmium] which results in decreased expression of COL4A1 mRNA (PMID 39012411)
- [the compound results in increased abundance of Cadmium] which results in increased expression of COL4A3BP mRNA (PMID 39012411)
- [the compound results in increased abundance of Cadmium] which results in increased expression of COL9A2 mRNA (PMID 39012411)
- [the compound results in increased abundance of Cadmium] which results in increased expression of CORIN mRNA (PMID 39012411)
- [the compound results in increased abundance of Cadmium] affects the reaction [CORO1A protein affects the expression of PFN1 protein] (PMID 35121256)
- [the compound results in increased abundance of Cadmium] which results in increased expression of CORO1A mRNA (PMID 39012411)
- [the compound results in increased abundance of Cadmium] which results in increased expression of CORO1A protein (PMID 35121256)
- Acetylcysteine inhibits the reaction [the compound results in decreased expression of COX4I1 mRNA] (PMID 36493885)
- [the compound results in increased abundance of Cadmium] which results in increased expression of CPEB4 mRNA (PMID 39012411)
- [the compound results in increased abundance of Cadmium] which results in increased expression of CPNE6 mRNA (PMID 39012411)
- [the compound results in increased abundance of Cadmium] which results in increased expression of CPXM2 mRNA (PMID 39012411)
- [the compound results in increased abundance of Cadmium] which results in decreased expression of CR2 mRNA (PMID 39012411)
- 1,2-bis(2-aminophenoxy)ethane N,N,N',N'-tetraacetic acid acetoxymethyl ester inhibits the reaction [[the compound results in increased abundance of Cadmium] which results in increased phosphorylation of CREB1 protein] (PMID 30794693)
- 4-(4-fluorophenyl)-2-(4-hydroxyphenyl)-5-(4-pyridyl)imidazole inhibits the reaction [[the compound results in increased abundance of Cadmium] which results in increased phosphorylation of CREB1 protein] (PMID 30794693)
- Acetylcysteine inhibits the reaction [[the compound results in increased abundance of Cadmium] which results in increased phosphorylation of CREB1 protein] (PMID 30794693)
- [the compound results in increased abundance of Cadmium] which results in increased phosphorylation of CREB1 protein (PMID 30794693)
- NCSTN promotes the reaction [[the compound results in increased abundance of Cadmium] which results in increased phosphorylation of CREB1 protein] (PMID 30794693)
- N-(N-(3,5-difluorophenacetyl)alanyl)phenylglycine tert-butyl ester inhibits the reaction [[the compound results in increased abundance of Cadmium] which results in increased phosphorylation of CREB1 protein] (PMID 30794693)
- Quercetin inhibits the reaction [the compound results in decreased phosphorylation of CREB1 protein] (PMID 37460789)
- [the compound results in increased abundance of Cadmium] which results in increased expression of CREB3L3 mRNA (PMID 39012411)
- [the compound results in increased abundance of Cadmium] which results in increased expression of CREBRF mRNA (PMID 39012411)
- [the compound results in increased abundance of Cadmium] which results in increased expression of CRLF2 mRNA (PMID 39012411)
- Melatonin affects the reaction [the compound affects the expression of CRY1] (PMID 23085516)
- Melatonin affects the reaction [the compound affects the expression of CRY2] (PMID 23085516)
- [Curcumin co-treated with the compound] results in increased expression of CRYAB protein (PMID 9764755)
- [the compound results in increased abundance of Cadmium] which results in increased expression of CRYL1 mRNA (PMID 39012411)
- [the compound results in increased abundance of Cadmium] which results in increased expression of CSAD mRNA (PMID 39012411)
- [the compound results in increased abundance of Cadmium] which results in increased expression of CSF2 mRNA (PMID 39012411)
- [the compound results in increased abundance of Cadmium] which results in decreased expression of CSK mRNA (PMID 39012411)
- [the compound results in increased abundance of Cadmium] which results in decreased expression of CSNK1G2 mRNA (PMID 39012411)
- [the compound results in increased abundance of Cadmium] which results in increased expression of CSRP3 mRNA (PMID 39012411)
- [the compound results in increased abundance of Cadmium] which results in decreased expression of CTBP2 mRNA (PMID 39012411)
- [the compound results in increased abundance of Cadmium] which results in increased expression of CTDP1 mRNA (PMID 39012411)
- [the compound results in increased abundance of Cadmium] which results in decreased expression of CTGF mRNA (PMID 39012411)
- the compound promotes the reaction [TCF4 protein binds to CTNNB1 protein] (PMID 20459685)
- the compound results in decreased expression of and affects the localization of CTNNB1 protein (PMID 36928142)
- the compound results in increased expression of and affects the localization of CTNNB1 protein (PMID 19615436)
- doramapimod inhibits the reaction [the compound results in decreased expression of CTNNB1 protein] (PMID 36928142)
- Melatonin inhibits the reaction [the compound results in decreased expression of CTNNB1 protein] (PMID 31809235)
- N(6),N(6)-dimethyladenine promotes the reaction [the compound results in decreased expression of CTNNB1 protein] (PMID 15618353)
- brusatol inhibits the reaction [[the compound results in increased abundance of Cadmium] which results in decreased cleavage of CTSB protein] (PMID 34695510)
- brusatol inhibits the reaction [[the compound results in increased abundance of Cadmium] which results in decreased expression of CTSB mRNA] (PMID 34695510)
- [the compound results in increased abundance of Cadmium] which results in decreased cleavage of CTSB protein (PMID 34695510)
- [the compound results in increased abundance of Cadmium] which results in decreased expression of CTSB mRNA (PMID 34695510)
- NFE2L2 protein affects the reaction [[the compound results in increased abundance of Cadmium] which results in decreased cleavage of CTSB protein] (PMID 34695510)
- NFE2L2 protein affects the reaction [[the compound results in increased abundance of Cadmium] which results in decreased expression of CTSB mRNA] (PMID 34695510)
- brusatol inhibits the reaction [[the compound results in increased abundance of Cadmium] which results in decreased cleavage of CTSD protein] (PMID 34695510)
- brusatol inhibits the reaction [[the compound results in increased abundance of Cadmium] which results in decreased expression of CTSD mRNA] (PMID 34695510)
- [the compound results in increased abundance of Cadmium] which results in decreased cleavage of CTSD protein (PMID 34695510)
- [the compound results in increased abundance of Cadmium] which results in decreased expression of CTSD mRNA (PMID 34695510)
- NFE2L2 protein affects the reaction [[the compound results in increased abundance of Cadmium] which results in decreased cleavage of CTSD protein] (PMID 34695510)
- NFE2L2 protein affects the reaction [[the compound results in increased abundance of Cadmium] which results in decreased expression of CTSD mRNA] (PMID 34695510)
- brusatol inhibits the reaction [[the compound results in increased abundance of Cadmium] which results in decreased expression of CTSK mRNA] (PMID 34695510)
- [the compound results in increased abundance of Cadmium] which results in decreased expression of CTSK mRNA (PMID 34695510)
- NFE2L2 protein affects the reaction [[the compound results in increased abundance of Cadmium] which results in decreased expression of CTSK mRNA] (PMID 34695510)
- brusatol inhibits the reaction [[the compound results in increased abundance of Cadmium] which results in decreased expression of CTSS mRNA] (PMID 34695510)
- [the compound results in increased abundance of Cadmium] which results in decreased expression of CTSS mRNA (PMID 34695510)
- NFE2L2 protein affects the reaction [[the compound results in increased abundance of Cadmium] which results in decreased expression of CTSS mRNA] (PMID 34695510)
- [the compound results in increased abundance of Cadmium] which results in increased expression of CXADRL1 mRNA (PMID 39012411)
- [the compound results in increased abundance of Cadmium] which results in decreased expression of CXCL12 mRNA (PMID 39012411)
- [the compound results in increased abundance of Cadmium] which results in decreased expression of CYB5B mRNA (PMID 39012411)
- [the compound results in increased abundance of Cadmium] which results in increased expression of CYB5D1 mRNA (PMID 39012411)
- Acetylcysteine inhibits the reaction [the compound results in increased expression of CYBA protein] (PMID 21195169)
- AICA ribonucleotide inhibits the reaction [the compound results in increased expression of CYBA protein] (PMID 21195169)
- PTEN inhibits the reaction [the compound results in increased expression of CYBA protein] (PMID 21195169)
- Sirolimus inhibits the reaction [the compound results in increased expression of CYBA protein] (PMID 21195169)
- Acetylcysteine inhibits the reaction [the compound results in increased expression of CYBB protein] (PMID 21195169)
- agomelatine inhibits the reaction [[the compound results in increased abundance of Cadmium] which results in increased expression of CYBB mRNA] (PMID 37819390)
- AICA ribonucleotide inhibits the reaction [the compound results in increased expression of CYBB protein] (PMID 21195169)
- [the compound results in increased abundance of Cadmium] which results in increased expression of CYBB mRNA (PMID 37819390)
- PTEN inhibits the reaction [the compound results in increased expression of CYBB protein] (PMID 21195169)
- Sirolimus inhibits the reaction [the compound results in increased expression of CYBB protein] (PMID 21195169)
- the compound inhibits the reaction [TNF protein affects the localization of CYCS protein] (PMID 16263807)
- [the compound results in increased abundance of Cadmium] which results in increased expression of CYCS protein (PMID 34767868)
- gamma-glutamylcysteine inhibits the reaction [[the compound results in increased abundance of Cadmium] which results in increased expression of CYCS protein] (PMID 34767868)
- hesperetin inhibits the reaction [the compound results in increased expression of CYCS protein] (PMID 27803291)
- Rutin inhibits the reaction [the compound results in increased activity of CYCS protein] (PMID 30973085)
- SIRT1 promotes the reaction [the compound results in increased expression of CYCS protein] (PMID 37451666)
- 3,3',4,5'-tetrahydroxystilbene inhibits the reaction [the compound results in decreased expression of CYP11A1 mRNA] (PMID 31496657)
- 3,3',4,5'-tetrahydroxystilbene inhibits the reaction [the compound results in decreased expression of CYP11A1 protein] (PMID 31496657)
- [the compound results in increased abundance of Cadmium] which affects the expression of CYP11A1 mRNA (PMID 31654709, 32497815)
- [the compound results in increased abundance of Cadmium] which affects the expression of CYP11A1 protein (PMID 31654709)
- [the compound results in increased abundance of Cadmium] which results in decreased expression of CYP11A1 mRNA (PMID 26935153, 29527696)
- [the compound results in increased abundance of Cadmium] which results in decreased expression of CYP11A1 protein (PMID 32497815)
- Grape Seed Extract inhibits the reaction [[the compound results in increased abundance of Cadmium] which results in decreased expression of CYP11A1 mRNA] (PMID 26935153)
- royal jelly inhibits the reaction [[the compound results in increased abundance of Cadmium] which results in decreased expression of CYP11A1 mRNA] (PMID 29527696)
- [the compound results in increased abundance of Cadmium] which affects the expression of CYP17A1 protein (PMID 31654709)
- [the compound results in increased abundance of Cadmium] which results in decreased expression of CYP17A1 mRNA (PMID 26935153, 29527696, 31654709)
- Grape Seed Extract inhibits the reaction [[the compound results in increased abundance of Cadmium] which results in decreased expression of CYP17A1 mRNA] (PMID 26935153)
- royal jelly inhibits the reaction [[the compound results in increased abundance of Cadmium] which results in decreased expression of CYP17A1 mRNA] (PMID 29527696)
- wogonin inhibits the reaction [[the compound results in increased abundance of Cadmium] which results in decreased expression of CYP17A1 mRNA] (PMID 32781062)
- 11-fluoro-7-(14,14,15,15-pentafluoro-6-methyl-10-thia-6-azapentadecyl)estra-1,3-5(10)-triene-3,17-diol inhibits the reaction [the compound results in decreased expression of CYP1A1 mRNA] (PMID 22127542, 23135549)
- [the compound co-treated with 11-fluoro-7-(14,14,15,15-pentafluoro-6-methyl-10-thia-6-azapentadecyl)estra-1,3-5(10)-triene-3,17-diol] results in decreased expression of CYP1A1 mRNA (PMID 23135549)
- the compound inhibits the reaction [Ethinyl Estradiol results in decreased expression of CYP1A1 mRNA] (PMID 23135549)
- Estradiol promotes the reaction [the compound results in decreased expression of CYP1A1 mRNA] (PMID 22127542)
- [Ethinyl Estradiol co-treated with the compound] results in decreased expression of CYP1A1 mRNA (PMID 23135549)
- [the compound results in increased abundance of Cadmium] which results in increased expression of CYP24A1 mRNA (PMID 37244046)
- [the compound results in increased abundance of Cadmium] which results in increased expression of CYP24A1 protein (PMID 37244046)
- Calcium Carbonate inhibits the reaction [[the compound results in increased abundance of Cadmium] which results in increased expression of CYP24A1 mRNA] (PMID 37244046)
- Calcium Carbonate inhibits the reaction [[the compound results in increased abundance of Cadmium] which results in increased expression of CYP24A1 protein] (PMID 37244046)
- Calcium Carbonate promotes the reaction [Cholecalciferol inhibits the reaction [[the compound results in increased abundance of Cadmium] which results in increased expression of CYP24A1 mRNA]] (PMID 37244046)
- Calcium Carbonate promotes the reaction [Cholecalciferol inhibits the reaction [[the compound results in increased abundance of Cadmium] which results in increased expression of CYP24A1 protein]] (PMID 37244046)
- Cholecalciferol inhibits the reaction [[the compound results in increased abundance of Cadmium] which results in increased expression of CYP24A1 mRNA] (PMID 37244046)
- Cholecalciferol inhibits the reaction [[the compound results in increased abundance of Cadmium] which results in increased expression of CYP24A1 protein] (PMID 37244046)
- [the compound results in increased abundance of Cadmium] which results in decreased expression of CYP27B1 mRNA (PMID 37244046)
- [the compound results in increased abundance of Cadmium] which results in decreased expression of CYP27B1 protein (PMID 37244046)
- Calcium Carbonate promotes the reaction [Cholecalciferol inhibits the reaction [[the compound results in increased abundance of Cadmium] which results in decreased expression of CYP27B1 mRNA]] (PMID 37244046)

Compound: Cadmium Chloride (MeSH D019256)
